Purine regulon
Lactococcus lactis subsp. cremoris SK11, RegPrecise 3

Biological process: Purine metabolism
Effector: Adenine; Guanine
Regulator family: RF00167
Regulog: Purine - Streptococcaceae
Regulator type: RNA regulatory element
Size: 2 genes in 1 operons
Method: comparative genomics reconstruction; positions are relative to the first gene's start codon

Regulated operons:
Operon xpt-pbuX
  Element: TGAGCTGCTATAAAC... at -205 (score 61.3)
  xpt (LACR_1265): Xanthine phosphoribosyltransferase (EC 2.4.2.22)
  pbuX (LACR_1266): Xanthine/uracil permease
